# 3-isopropylmalate/methylthioalkylmalate dehydratase small subunit
KEGG ortholog K21359
Symbol: MAM-IS, IPMI2
EC: 4.2.1.33, 4.2.1.170

Reactions catalysed
alpha-Isopropylmalate <=> 2-Isopropylmaleate + H2O (R03968)
(2R,3S)-3-Isopropylmalate <=> 2-Isopropylmaleate + H2O (R04001)
2-(2'-Methylthio)ethylmalic acid <=> 3-(2'-Methylthio)ethylmalic acid (R08620)
2-(3'-Methylthio)propylmalic acid <=> 3-(3'-Methylthio)propylmalic acid (R08624)
2-(4'-Methylthio)butylmalic acid <=> 3-(4'-Methylthio)butylmalic acid (R08628)
2-(5'-Methylthio)pentylmalic acid <=> 3-(5'-Methylthio)pentylmalic acid (R08634)
2-(6'-Methylthio)hexylmalic acid <=> 3-(6'-Methylthio)hexylmalic acid (R08641)
2-(7'-Methylthio)heptylmalic acid <=> 3-(7'-Methylthio)heptylmalic acid (R08645)
(2R,3S)-3-Isopropylmalate <=> alpha-Isopropylmalate (R10170)

Pathways
Valine, leucine and isoleucine biosynthesis (map00290)
Glucosinolate biosynthesis (map00966)
Metabolic pathways (map01100)
Biosynthesis of secondary metabolites (map01110)
2-Oxocarboxylic acid metabolism (map01210)

Functional classification
Enzymes > 4. Lyases > 4.2  Carbon-oxygen lyases > 4.2.1  Hydro-lyases > 4.2.1.33  3-isopropylmalate dehydratase
Enzymes > 4. Lyases > 4.2  Carbon-oxygen lyases > 4.2.1  Hydro-lyases > 4.2.1.170  2-(omega-methylthio)alkylmalate dehydratase

Genes in model organisms
Arabidopsis thaliana (thale cress): IPMI2, IPMI1

Cross-references
GO: 0003861

References
He Y et al. Functional specification of Arabidopsis isopropylmalate isomerases in glucosinolate and leucine biosynthesis. Plant Cell Physiol 51:1480-7 (2010) doi:10.1093/pcp/pcq113
